EC 1.1.1.49: glucose-6-phosphate dehydrogenase (NADP+) (BRENDA) (part 2 of 8)
Reaction: D-glucose 6-phosphate + NADP+ = 6-phospho-D-glucono-1,5-lactone + NADPH + H+
Subunits in Homo sapiens: tetramer (4 * 53000, SDS-PAGE) [Cohen 1975]; ? * 59000, SDS-PAGE, native and recombinant from Escherichia coli [Bautista 1992]; dimer [Ozer 2001, Minucci 2009]; presence of SH-reagents, high enzyme and Mg2+ or Mn2+ concentrations, low pH and ionic strength favour oligomeric, active forms of the enzyme, while the opposite conditions favour inactive monomers [Ozer 2001]; tetramer (4 * 57000, SDS-PAGE) [Cho 1990]; molecular modeling of the tertiary structure of wild-type and mutant enzymes [Grabowska 2004]; 59000-60000, wild-type and mutant enzymes, SDS-PAGE [Oezmen 2004]; dimer (gel filtration, the refolded protein intermediates shift from dominant monomer to dimer, the gradual emergence of dimer correlating well with the regain of enzyme activity) [Wang 2009b]; tetramer (gel filtration) [Wang 2009b]; tetramer [Minucci 2009]
Molecular weight in Homo sapiens: 53000 Da (4 * 53000, SDS-PAGE) [Cohen 1975]; 210000 Da [Cohen 1975]; 59000 Da (? * 59000, SDS-PAGE, native and recombinant from Escherichia coli) [Bautista 1992]; 57000 Da (4 * 57000, SDS-PAGE) [Cho 1990]; 220000 Da (isoenzymes I and II, gel filtration) [Cho 1990]; 10000 Da (dimeric apoenzyme, gel filtration) [Wang 2008b]; 100000 Da (gel filtration, refolded protein) [Wang 2009b]; 200000 Da (gel filtration, native enzyme) [Wang 2009b]
pH optimum in Homo sapiens: 8.3 (isoform A(+)) [Adediran 1996]; 9 (isoform A(-)) [Adediran 1996]; 8 (assay at) [Grabowska 2004, Wang 2006, Wang 2005]; 8 (wild-type enzyme) [Oezmen 2004]; 8.5 (mutant enzymes 1 and 3) [Oezmen 2004]; 9 (mutant enzyme 2) [Oezmen 2004]
pH range in Homo sapiens: 6-9 [Oezmen 2004]
Temperature optimum in Homo sapiens: 25 °C (assay at) [Cohen 1975, Wang 2006, Wang 2005]; 37 °C (assay at) [Grabowska 2004]; 37 °C (wild-type enzyme) [Oezmen 2004]; 40 °C (mutant enzymes 1 and 3) [Oezmen 2004]; 45 °C (mutant enzyme 2) [Oezmen 2004]
Thermal stability in Homo sapiens: 45 °C (60 min, the wild-type enzyme is completely stable, the mutant P409R shows 86% reduced thermal stability compared to the wild-type enzyme) [Grabowska 2004]; mutant enzymes are more thermostable than the wild-type enzyme [Oezmen 2004]; at physiological temperatures the mutant enzymes looses only 10% of their activity after 20 min in the presence of 0.01 mM NADP+ [Wang 2005]; 37 °C (pH 7.2, 24 h: wild-type enzyme loses 42% of its initial activity, mutant enzyme G163S loses 73% of its initial activity, mutant enzyme G163D loses 94% of its initial activity. Stability of all three enzymes is enhanced by addition of NADP+) [Huang 2008]; 4 °C (inactivation at 4°C is partially reversed at room temperature, especially with added NADP+) [Wang 2008b]; 37 °C (the stripped enzyme, much less stable than holoenzyme, inactivates irreversibly within 2 d) [Wang 2008b]; 47 °C (the half-life temperature is 47°C) [Boonyuen 2016]
Stability in Homo sapiens: isoform A(-) is less stable during purification than A(+) due to V68M mutation that makes it suceptible to oxidation of sulfhydryl group [Adediran 1996]
Storage in Homo sapiens: 4°C, several months [Cohen 1975]; -10°C, 10 mM Tris-HCl, pH 7.4, 5 mM 2-mercaptoethanol, 2 mM EDTA, 40% glycerol (v/v), weeks [Ozer 2001]; 4°C, storage in saline-adenine-glucose-mannitol, 6 weeks, the enzyme activity decreases significantly to 18% [Peters 2016]
Cloning in Homo sapiens: expression in Escherichia coli [Bautista 1992]; gene g6pd is localized in the Xq28 region, DNA sequence determination and analysis and expression of wild-type and mutant P409R in Saccharomyces cerevisiae, functional complementation of the yeast enzyme deficient mutant strain ZWF1 by the wild-type and mutant P409R [Grabowska 2004]; expression of wild-type and mutant enzymes in Escherichia coli strain BL21(DE3) [Wang 2006]; study of functional complementation of the yeast deletion mutant strain zwf1 by human wild-type and mutant enzymes, construction of a human enzyme mutant library containing all possible single nucleotide missense mutations in the eight-residue glucose 6-phosphate binding peptide of the enzyme [Merritt 2005]; expression of wild-type and mutant enzymes in the G6PD-deficient Escherichia coli strain DF213 [Wang 2005]; the two variants G6PD(Plymouth) (G163D) and G6PD(Mahidol) (G163S) are constructed by site-directed mutagenesis and expressed in G6PD-deficient Escherichia coli DF 213 cells [Huang 2008]; wild-type and clinical mutants expressed in Escherichia coli [Wang 2009a]; expressed in Escherichia coli BL21(DE3) cells [Boonyuen 2016]
Purification in Homo sapiens: native and recombinant from Escherichia coli [Bautista 1992]; both isoforms A(-) and A(+) [Adediran 1996]; isoenzymes I and II [Cho 1990]; native wild-type from blood leukocyte, and recombinant wild-type and mutant P409R from Saccharomyces cerevisiae, by 2',5'-ADP affinity chromatography [Grabowska 2004]; wild-type enzyme, 4.1fold from blood by ammonium sulfate precipitation, dialysis, and 2',5'-ADP affinity chromatography [Oezmen 2004]; recombinant wild-type and mutant enzymes from Escherichia coli strain BL21(DE3) by 2',5'-ADP affinity chromatography [Wang 2006]; recombinant wild-type and mutant enzymes from G6PD-deficient Escherichia coli strain DF213 [Wang 2005]; two varients G6PD(Plymouth) (G163D) and G6PD(Mahidol) (G163S) [Huang 2008]; wild-type and clinical mutants purified to homogeneity [Wang 2009a]; HiTrap QXL column chromatography [Boonyuen 2016]
Application in Homo sapiens: medicine (refolding protocol can be applied to produce high recovery yield of folded protein with unaltered properties, paving the way for future studies on clinical G6PD mutants with folding defects and providing a useful model system to study the folding process of oligomeric proteins) [Wang 2009b]; medicine (G6PD deficiency due to its polymorphism causes neonatal jaundice, acute hemolysis in malaria, favism, severe chronic non-spherocytic hemolytic anemia, and lipid dysregulation. G6PD deficiency may be responsible for the high incidence of coronary artery disease among African-Americans and reduces mortality due to ischemic heart disease and cerebrovascular disease in Sardinian males. In Mediterranean and Sardinian G6PD-deficient individuals, G6PD deficiency may confer a partial protection against atherosclerosis, leading to a reduced risk of cardiovascular diseases in G6PD-deficient individuals. G6PD appears to be an attractive therapeutic target for diabetes-induced cardiomyopathy, ischemic cardiomyopathy, pulmonary hypertension, angiotensin II-induced hypertension, vascular smooth muscle hypertrophy and coronary disease in humans) [Gupte 2008]; medicine (G6PD deficiency is the commonest clinically significant enzymopathy in humans. More than 400 million people worldwide are affected by this condition which may determine favism, drug-induced acute hemolytic anemia, severe chronic nonspherocytic haemolytic anemia, neonatal jaundice and hemolytic anemia associated with viral or microbiological infections. The highest prevalence of G6PD deficiency mainly regards tropical Africa, the Middle East, tropical and subtropical Asia, Papua New Guinea, and various Mediterranean regions, for example Sardinia island. G6PD deficiency may represent a selective advantage due to the increased resistance to severe Plasmodium falciparum infection of the affected individuals. G6PD/pyruvate kinase ratio is more reliable than the G6PD activity alone, for the identification of G6PD heterozygotes, especially in patients with microcytic anemia. G6PD/6PDG ratio is an absolute measure of G6PD deficiency of female carriers) [Minucci 2009]; medicine (in Vietnam the blackwater fever syndrome is associated with malaria infection, quinine ingestion and G6PD deficiency. G6PD deficiency is a major risk factor for haemoglobinuria in ethnic Vietnamese Kinh and within the G6PD deficient population G6PD Viangchan is significantly associated with haemoglobinuria) [Hue 2009]
Application in Homo sapiens: medicine (fluoride-containing bioactive glasses as used in tissue engineering as well as bone repair, inhibit the pentose phosphate oxidative pathway and the glucose 6-phosphate dehydrogenase activity. The effects are ascribable to the fluoride content/release of glass powders, they are mimicked by NaF solutions and are prevented by radical scavengers dimethyl sulfoxide and tempol, by superoxide dismutase, and by glutathione, but not by apocynin) [Bergandi 2010]
Names used in Homo sapiens: G6PD [Grabowska 2004, Oezmen 2004, Wang 2006, Merritt 2005, Wang 2005, Minucci 2007, Bulbul 2008, Wang 2008b, Wang 2009a, Wang 2009b, Gupte 2008, Minucci 2009, Hue 2009, Jiang 2013, Lin 2013, Boonyuen 2016, Peters 2016, Wu 2015, Caliskan 2022]; glucose-6-phosphate dehydrogenase [Grabowska 2004, Oezmen 2004, Savchenko 2015, Jiang 2013, Lin 2013, Boonyuen 2016, Peters 2016, Caliskan 2022]; glucose 6-phosphate dehydrogenase [Wang 2006, Merritt 2005, Wang 2005, Wu 2015]; G6PDH [Kuznetsova 2009]; G-6-PDH [Savchenko 2015]

Protein in Rattus norvegicus: studied in [Schraven 1988, Corpas 1995, Askar 1996, Frederiks 2003, Gupte 2008, Kohan 2009, Adem 2012, Budak 2014]; male sprague-dawley rats [Matsubara 2003]; female Wistar rats [Danisan 2004]; Sprague-Dawley rats [Gumustekin 2005]; male Wister strain albino rats [Salman 2009]; male Wistar rats [Sergutina 2009]; G6pdx (P05370) [Gonul Baltaci 2018, Bayindir 2018]
Natural substrates and products in Rattus norvegicus: D-glucose 6-phosphate + H2O + NADP+ <=> D-gluconate 6-phosphate + NADPH + H+ [Corpas 1995]; D-glucose 6-phosphate + H2O + NADP+ -> D-gluconate 6-phosphate + NADPH + H+ [Askar 1996]; physiological regulation of NADP+-NADPH-ratio in the brain is dicussed [Askar 1996]; D-glucose 6-phosphate + NADP+ -> D-glucono-1,5-lactone 6-phosphate + NADPH + H+ [Matsubara 2003, Gumustekin 2005, Adem 2012]; D-glucose 6-phosphate + NADP+ -> D-glucono-1,5-lactone 6-phosphate + NADPH + H+ (key regulatory enzyme of the pentose phosphate pathway, regulation mechanism study) [Frederiks 2003]; D-glucose 6-phosphate + NADP+ -> D-glucono-1,5-lactone 6-phosphate + NADPH + H+ (enzyme catalyzes the first step of the pentose phosphate pathway) [Danisan 2004]; D-glucose 6-phosphate + NADP+ -> 6-phospho-D-glucono-1,5-lactone + NADPH + H+ [Budak 2014, Bayindir 2018]
Substrates and products in Rattus norvegicus: D-glucose 6-phosphate + H2O + NADP+ => D-gluconate 6-phosphate + NADPH + H+ [Askar 1996]; D-glucose 6-phosphate + NADP+ -> D-glucono-1,5-lactone 6-phosphate + NADPH + H+ [Frederiks 2003, Danisan 2004]; D-glucose 6-phosphate + NADP+ -> 6-phospho-D-glucono-1,5-lactone + NADPH + H+ [Gonul Baltaci 2018]
Cofactors in Rattus norvegicus: NADP+ [Askar 1996, Matsubara 2003, Danisan 2004, Gumustekin 2005, Adem 2012, Budak 2014]
Metals and ions in Rattus norvegicus: Mg2+ [Danisan 2004]; 0.87 and 3 ppm Fe3+ concentrations have no significant effect on enzyme activity [Budak 2014]
Activators (+) in Rattus norvegicus: vitamin E (in concert with nicotine the enzyme from testis brain and liver is inhibited, while the enzyme from muscle and stomach is activated by 36% and 20%, respectively, overview) [Gumustekin 2005]; artesunate (induces a 25fold increase in glucose-6-phosphate dehydrogenase activity while there is no significant reduction in the red blood cell count. Critical role for glucose-6-phosphate dehydrogenase in the prevention of oxidative stress and lysis of red blood cells in artesunate-treated rats) [Salman 2009]; 1-(1-(4-chlorophenyl)-2-nitroethyl)-1H-indole [Bayindir 2018]; 1-(1-(furan-2-yl)-2-nitroethyl)-1H-indole [Bayindir 2018]; 1-(2-nitro-1-phenylethyl)-1H-indole [Bayindir 2018]
Inhibitors (-) in Rattus norvegicus: NADPH (liver enzyme is more sensitive to inhibition than kidney enzyme) [Corpas 1995]; ADP [Askar 1996]; ATP [Askar 1996]; p-chloromercuribenzoate (can be reversed 100% by dithiothreitol, partially by glutathione) [Askar 1996]; p-chloromercuribenzoate [Matsubara 2003]; Nicotine (inhibits the enzyme from lung, testis, kidney, stomach, and brain, in concert with vitamin E the enzyme from testis brain and liver is inhibited, tissue-specific inhibition of 12.5-48%, overview, nicotine has no effect on enzyme from muscle, heart, and liver) [Gumustekin 2005]; vitamin E (in concert with nicotine the enzyme from testis brain and liver is inhibited, while the enzyme from muscle and stomach is activated, overview) [Gumustekin 2005]; inhibition of G6PD protects rat hearts from ischemia-reperfusion injury induced by oxidative stress [Gupte 2008]; Fe3+ (enzyme activities are significantly decreased in the presence of 30 and 300 ppm Fe3+) [Budak 2014]; Fe3+ (competitive inhibitor against the G6PD enzyme with respect to NADP+ and D-glucose 6-phosphate) [Gonul Baltaci 2018]; (1H-indol-1-yl)(furan-2-yl)methanone (noncompetitive inhibitor) [Bayindir 2018]; (1H-indol-1-yl)(tiyophen-2-yl)methanone (competitive inhibitor) [Bayindir 2018]; 1-(2-nitro-1-(thiophen-2-yl)ethyl)-1H-indole (competitive inhibitor) [Bayindir 2018]; N-(4-chlorobenzoyl)-indole (competitive inhibitor) [Bayindir 2018]; N-benzoylindole (noncompetitive inhibitor) [Bayindir 2018]
Ki in Rattus norvegicus: 0.368 mM for Fe3+ (pH 7.6, and temperature not specified in the publication, competitive inhibition with respect to NADP+) [Gonul Baltaci 2018]; 0.388 mM for Fe3+ (pH 7.6, and temperature not specified in the publication, competitive inhibition with respect to D-glucose 6-phosphate) [Gonul Baltaci 2018]; 0.0026 mM for N-(4-chlorobenzoyl)-indole (pH 8, 25°C) [Bayindir 2018]; 0.0026 mM for (1H-indol-1-yl)(tiyophen-2-yl)methanone (pH 8, 25°C) [Bayindir 2018]; 0.093 mM for N-benzoylindole (pH 8, 25°C) [Bayindir 2018]; 0.23 mM for (1H-indol-1-yl)(furan-2-yl)methanone (pH 8, 25°C) [Bayindir 2018]; 0.483 mM for 1-(2-nitro-1-(thiophen-2-yl)ethyl)-1H-indole (pH 8, 25°C) [Bayindir 2018]
IC50 in Rattus norvegicus: 0.346 mM for Fe3+ (pH 7.6, and temperature not specified in the publication) [Gonul Baltaci 2018]; 0.0034 mM for N-(4-chlorobenzoyl)-indole (pH 8, 25°C) [Bayindir 2018]; 0.0039 mM for (1H-indol-1-yl)(tiyophen-2-yl)methanone (pH 8, 25°C) [Bayindir 2018]; 0.087 mM for N-benzoylindole (pH 8, 25°C) [Bayindir 2018]; 0.173 mM for (1H-indol-1-yl)(furan-2-yl)methanone (pH 8, 25°C) [Bayindir 2018]; 1.5 mM for 1-(2-nitro-1-(thiophen-2-yl)ethyl)-1H-indole (pH 8, 25°C) [Bayindir 2018]
KM in Rattus norvegicus: 0.0003 mM for NADP+ (nephridic enzyme) [Corpas 1995]; 0.001 mM for NADP+ (hepatic enzyme) [Corpas 1995]; 0.0021 mM for D-glucose 6-phosphate (nephridic enzyme) [Corpas 1995]; 0.0033 mM for D-glucose 6-phosphate (hepatic enzyme) [Corpas 1995]; 0.017 mM for NADP+ (0.0025 mM glucose 6-phosphate) [Askar 1996]; 0.04 mM for D-glucose 6-phosphate (22°C, liver extralesional parenchyma) [Frederiks 2003]; 0.2 mM for D-glucose 6-phosphate (22°C, normal liver parenchyma) [Frederiks 2003]; 1.9 mM for D-glucose 6-phosphate (22°C, liver (pre)neoplastic lesions) [Frederiks 2003]; thermodynamics, steady-state kinetics [Danisan 2004]; 0.023 mM for NADP+ (pH 7.4, 37°C) [Danisan 2004]; 0.07 mM for D-glucose 6-phosphate (pH 7.4, 37°C) [Danisan 2004]
Specific activity in Rattus norvegicus: 0.077 µmol/min/mg (nephridic enzyme) [Corpas 1995]; 0.327 µmol/min/mg (hepatic enzyme) [Corpas 1995]; 480 µmol/min/mg (purified enzyme) [Askar 1996]; detection by ultrastructural enzyme-cytochemistry [Matsubara 2003]; quantification by in situ hydridization and immunohistochemistry [Frederiks 2003]; 53.8 µmol/min/mg (purified enzyme) [Danisan 2004]; 32 µmol/min/mg (purified enzyme, pH and temperature not specified in the publication) [Adem 2012]; 33.6 µmol/min/mg (pH 7.6, and temperature not specified in the publication) [Gonul Baltaci 2018]
Function in Rattus norvegicus: physiological function (the enzyme plays an important function in various biochemical processes as it generates reducing power of the cell) [Bayindir 2018]
Expression in Rattus norvegicus: down-regulated (the AMPK signaling pathway as well as the inhibitory p38 MAPK pathway are cooperating to inhibit G6PD expression. Arachidonic acid activates AMP-activated protein kinase in primary rat hepatocytes, and this effect is p38 MAPK-dependent. Activation of AMP-activated protein kinase mimics the inhibition by arachidonic acid of the insulin-mediated induction of G6PD. Overexpression of dominant-negative AMP-activated protein kinase abolishes the effect of arachidonic acid on G6PD expression) [Kohan 2009]; down-regulated (gene expressions is significantly repressed in the presence of nontoxic (0.87 and 3 ppm) and toxic iron concentrations (30 and 300 ppm)) [Gonul Baltaci 2018]
Localisation in Rattus norvegicus: cytoplasm [Matsubara 2003]; endoplasmic reticulum (cytosolic side) [Matsubara 2003]; cytosol (liver, lungs and heart) [Gupte 2008]; microsome (liver, lungs and heart) [Gupte 2008]
Source tissue in Rattus norvegicus: erythrocyte [Schraven 1988, Salman 2009, Bayindir 2018]; liver [Schraven 1988, Corpas 1995, Frederiks 2003, Gumustekin 2005, Gupte 2008, Budak 2014]; kidney [Corpas 1995, Gumustekin 2005, Adem 2012]; brain [Askar 1996, Gumustekin 2005]; hepatocyte [Matsubara 2003]; Kupffer cell (resident liver macrophage, from sinusoidal lumen) [Matsubara 2003]; macrophage [Matsubara 2003]; monocyte [Matsubara 2003]; epithelium (of vile ducts and blood vessel walls in portal tracts) [Frederiks 2003]; hepatocellular carcinoma cell [Frederiks 2003]; distribution pattern [Frederiks 2003]; parenchyma (extralesional and wild-type, the lesions show a 20fold higher, and extralesional parenchyma a 2fold higher, virtual flux at physiological substrate concentrations compared to normal parenchyma) [Frederiks 2003]; small intestine [Danisan 2004]; heart [Gumustekin 2005, Gupte 2008]; lung [Gumustekin 2005]; muscle [Gumustekin 2005]; stomach [Gumustekin 2005]; testis [Gumustekin 2005]; brain (negative correlation between locomotion of rats in the open field and activity of G-6-PDH in the sensorimotor cortex, especially in efferent layer V neurons and neurons of the caudate nucleus and nucleus accumbens, which attests to different capacity of the brain in Wistar rats with high and low open-field locomotion to regeneration of phosphopyridine nucleotides (NADP(+)) and production of pentoses via the pentose phosphate shunt. No correlation between enzyme activity in the hippocampus and locomotion) [Sergutina 2009]; lung (G6PD is more than 2fold higher in rat lungs than in rat hearts) [Gupte 2008]; hepatocyte (primary hepatocyte) [Kohan 2009]; spleen [Gonul Baltaci 2018]
Subunits in Rattus norvegicus: dimer (2 * 62000, SDS-PAGE) [Askar 1996]; monomer (1 x 48000, SDS-PAGE) [Danisan 2004]; dimer (2 * 68000, SDS-PAGE) [Adem 2012]; dimer (2 * 63000, SDS-PAGE) [Gonul Baltaci 2018]
Molecular weight in Rattus norvegicus: 62000 Da (2 * 62000, SDS-PAGE) [Askar 1996]; 121000 Da (gel filtration) [Askar 1996]; 50000 Da (about, native PAGE) [Danisan 2004]; 68000 Da (2 * 68000, SDS-PAGE) [Adem 2012]; 144000 Da (gel filtration) [Adem 2012]; 130000 Da (gel filtration) [Gonul Baltaci 2018]
pH optimum in Rattus norvegicus: 9.4 [Corpas 1995]; 7.2 (assay at) [Matsubara 2003]; 8.1 [Danisan 2004]; 8 (assay at) [Gumustekin 2005]
pH range in Rattus norvegicus: 6.5-10 [Corpas 1995]; 7.5-9.5 (about 50% of maximal activity at pH 7.5 and pH 9.5) [Danisan 2004]
Temperature optimum in Rattus norvegicus: 55 °C [Corpas 1995]; 37 °C (assay at) [Matsubara 2003]; 22 °C (assay at room temperature) [Frederiks 2003]; 38 °C [Danisan 2004]; 25 °C (assay at) [Gumustekin 2005]
Stability in Rattus norvegicus: NADP+ stabilizes, while the enzyme is rapidly inactivated in presence of substrate glucose 6-phosphate [Askar 1996]
Purification in Rattus norvegicus: partial from liver and kidney [Corpas 1995]; 978fold from small intestine, by ammonium sulfate precipitation, dialysis, and DEAE ion exchange and 2',5'-ADP affinity chromatography [Danisan 2004]; partial purification of the enzyme from different tissues by ammonium sulfate fractionation and dialysis [Gumustekin 2005]; native enzyme 531fold from kidney, co-purification with 6-phosphogluconate dehydrogenase and glutathione reductase in one chromatographic step by 2',5'-ADP affinity chromatography by using different elution buffers, method development and optimization, overview [Adem 2012]
Names used in Rattus norvegicus: G6PD [Matsubara 2003, Frederiks 2003, Danisan 2004, Gupte 2008, Adem 2012, Budak 2014, Gonul Baltaci 2018, Bayindir 2018]; glucose-6-phosphate dehydrogenase [Matsubara 2003, Frederiks 2003, Danisan 2004, Budak 2014, Bayindir 2018]; G-6PD [Gumustekin 2005]; glucose 6-phosphate dehydrogenase [Gumustekin 2005, Adem 2012, Gonul Baltaci 2018]; G-6-PD [Salman 2009]; G-6-PDH [Sergutina 2009]; glucose-6-phosphate 1-dehydrogenase [Budak 2014]

References:
[Cohen 1975] Cohen, P.; Rosemeyer, M.A. Glucose-6-phosphate dehydrogenase from human erythrocytes (1975), Methods Enzymol., 41, 208-214.
[Schraven 1988] Schraven, E.; Gruber, C. Organ- und speziesspezifische Eigenschaften von Glucose-6-phosphatdehydrogenase und deren Beeinflussung durch Molsidomin (1988), Arzneimittelforschung, 38, 36-39.
[Bautista 1992] Bautista, J.M.; Mason, P.J.; Luzzatto, L. Purification and properties of human glucose-6-phosphate dehydrogenase made in E. coli (1992), Biochim. Biophys. Acta, 1119, 74-80.
[Adediran 1996] Adediran, S.A. Kinetic and thermodynamic properties of two electrophoretically similar genetic variants of human erythrocyte glucose-6-phosphate dehydrogenase (1996), Biochimie, 78, 165-170.
[Corpas 1995] Corpas, F.J.; Garcia-Salguero, L.; Peragon, J.; Lupianez, J.A. Kinetic properties of hexose-monophosphate dehydrogenases. I. Isolation and partial purification of glucose-6-phosphate dehydrogenase from rat liver and kidney cortex (1995), Life Sci., 56, 179-189.
[Askar 1996] Askar, M.A.; Sumathy, K.; Baquer, N.Z. Regulation and properties of purified glucose-6-phosphate dehydrogenase from rat brain (1996), Indian J. Biochem. Biophys., 33, 512-518.
[Ozer 2001] Ozer, N.; Aksoy, Y.; Ogus, I.H. Kinetic properties of human placental glucose-6-phosphate dehydrogenase (2001), Int. J. Biochem. Cell Biol., 33, 221-226.
[Cho 1990] Cho, S.W.; Joshi, J.G. Characterization of glucose-6-phosphate dehydrogenase isozymes from human and pig brain (1990), Neuroscience, 38, 819-828.
[Grabowska 2004] Grabowska, D.; Jablonska-Skwiecinska, E.; Plochocka, D.; Chelstowska, A.; Lewandowska, I.; Witos, I.; Majewska, Z.; Rokicka-Milewska, R.; Burzynska, B. A novel mutation in the glucose-6-phosphate dehydrogenase gene in a subject with chronic nonspherocytic hemolytic anemia--characterization of enzyme using yeast expression system and molecular modeling (2004), Blood Cells Mol. Dis., 32, 124-130.
[Matsubara 2003] Matsubara, S.; Matsubara, D.; Ishibashi, T.; Takizawa, T. Demonstration of glucose-6-phosphate dehydrogenase in rat Kupffer cells by a newly-developed ultrastructural enzyme-cytochemistry (2003), Eur. J. Histochem., 47, 173-176.
[Oezmen 2004] Oezmen, I.; Ciftci, M.; Kufrevioglu, O.I.; Curuk, M.A. Investigation of glucose 6-phosphate dehydrogenase (G6PD) kinetics for normal and G6PD-deficient persons and the effects of some drugs (2004), J. Enzyme Inhib. Med. Chem., 19, 45-50.
[Frederiks 2003] Frederiks, W.M.; Bosch, K.S.; De Jong, J.S.; Van Noorden, C.J. Post-translational regulation of glucose-6-phosphate dehydrogenase activity in (pre)neoplastic lesions in rat liver (2003), J. Histochem. Cytochem., 51, 105-112.
[Danisan 2004] Danisan, A.; Ceyhan, D.; Ogus, I.H.; Ozer, N. Purification and characterization of glucose-6-phosphate dehydrogenase from rat small intestine (2004), Protein J., 23, 317-324.
[Wang 2006] Wang, X.; Lam, V.M.; Engel, P.C. Functional properties of two mutants of human glucose 6-phosphate dehydrogenase, R393G and R393H, corresponding to the clinical variants G6PD Wisconsin and Nashville (2006), Biochim. Biophys. Acta, 1762, 767-774.
[Merritt 2005] Merritt, J.; Butz, J.A.; Ogunnaike, B.A.; Edwards, J.S. Parallel analysis of mutant human glucose 6-phosphate dehydrogenase in yeast using PCR colonies (2005), Biotechnol. Bioeng., 92, 519-531.
[Wang 2005] Wang, X.T.; Lam, V.M.; Engel, P.C. Marked decrease in specific activity contributes to disease phenotype in two human glucose 6-phosphate dehydrogenase mutants, G6PD(Union) and G6PD(Andalus) (2005), Hum. Mutat., 26, 284.
[Gumustekin 2005] Gumustekin, K.; Ciftci, M.; Coban, A.; Altikat, S.; Aktas, O.; Gul, M.; Timur, H.; Dane, S. Effects of nicotine and vitamin E on glucose 6-phosphate dehydrogenase activity in some rat tissues in vivo and in vitro (2005), J. Enzyme Inhib. Med. Chem., 20, 497-502.
[Minucci 2007] Minucci, A.; Concolino, P.; Antenucci, M.; Santonocito, C.; Ameglio, F.; Zuppi, C.; Giardina, B.; Capoluongo, E. Description of a novel missense mutation of glucose-6-phosphate dehydrogenase gene associated with asymptomatic high enzyme deficiency (2007), Clin. Biochem., 40, 856-858.
[Bulbul 2008] Bulbul, M.; Erat, M. Investigation of the effects of some sulfonamide derivatives on the activities of glucose-6-phosphate dehydrogenase, 6-phospho gluconate dehydrogenase and glutathione reductase from human erythrocytes (2008), J. Enzyme Inhib. Med. Chem., 23, 418-423.
[Huang 2008] Huang, Y.; Choi, M.Y.; Au, S.W.; Au, D.M.; Lam, V.M.; Engel, P.C. Purification and detailed study of two clinically different human glucose 6-phosphate dehydrogenase variants, G6PD(Plymouth) and G6PD(Mahidol): Evidence for defective protein folding as the basis of disease (2008), Mol. Genet. Metab., 93, 44-53.
[Wang 2008b] Wang, X.T.; Chan, T.F.; Lam, V.M.; Engel, P.C. What is the role of the second, "structural" NADP+ binding site in human glucose 6-phosphate dehydrogenase? (2008), Protein Sci., 17, 1403-1411.
[Salman 2009] Salman, T. Prevention of red cell lysis in artesunate-treated rats: A role for glucose-6-phosphate dehydrogenase (2009), Afr. J. Biotechnol., 8, 139-141.
[Kuznetsova 2009] Kuznetsova, L.; Chistyakova, O. The regulation of glucose-6-phosphate dehydrogenase and glycogen synthase activities by peptides of insulin superfamily in myometrium of pregnant women and its impairments in different types of diabetes mellitus (2009), Biochemistry (Moscow), 3, 311-316.
[Wang 2009a] Wang, X.T.; Engel, P.C. Clinical mutants of human glucose 6-phosphate dehydrogenase: impairment of NADP(+) binding affects both folding and stability (2009), Biochim. Biophys. Acta, 1792, 804-809.
[Wang 2009b] Wang, X.; Engel, P. An optimised system for refolding of human glucose 6-phosphate dehydrogenase (2009), BMC Biotechnol., 9, 19.
[Sergutina 2009] Sergutina, A.V. Cytochemically determined activity of glucose-6-phosphate dehydrogenase in morphochemical characteristics of the brain of wistar rats differing by locomotion parameters (2009), Bull. Exp. Biol. Med., 147, 45-47.
[Gupte 2008] Gupte, S.A. Glucose-6-phosphate dehydrogenase: a novel therapeutic target in cardiovascular diseases (2008), Curr. Opin. Investig. Drugs, 9, 993-1000.
[Minucci 2009] Minucci, A.; Giardina, B.; Zuppi, C.; Capoluongo, E. Glucose-6-phosphate dehydrogenase laboratory assay: How, when, and why? (2009), IUBMB Life, 61, 27-34.
[Hue 2009] Hue, N.T.; Charlieu, J.P.; Chau, T.T.; Day, N.; Farrar, J.J.; Hien, T.T.; Dunstan, S.J. Glucose-6-phosphate dehydrogenase (G6PD) mutations and haemoglobinuria syndrome in the Vietnamese population (2009), Malar. J., 8, 152.
[Kohan 2009] Kohan, A.B.; Talukdar, I.; Walsh, C.M.; Salati, L.M. A role for AMPK in the inhibition of glucose-6-phosphate dehydrogenase by polyunsaturated fatty acids (2009), Biochem. Biophys. Res. Commun., 388, 117-121.
[Bergandi 2010] Bergandi, L.; Aina, V.; Garetto, S.; Malavasi, G.; Aldieri, E.; Laurenti, E.; Matera, L.; Morterra, C.; Ghigo, D. Fluoride-containing bioactive glasses inhibit pentose phosphate oxidative pathway and glucose 6-phosphate dehydrogenase activity in human osteoblasts (2010), Chem. Biol. Interact., 183, 405-415.
[Adem 2012] Adem, S.; Ciftci, M. Purification of rat kidney glucose 6-phosphate dehydrogenase, 6-phosphogluconate dehydrogenase, and glutathione reductase enzymes using 2,5-ADP Sepharose 4B affinity in a single chromatography step (2012), Protein Expr. Purif., 81, 1-4.
[Savchenko 2015] Savchenko, A.A. Evaluation of NADP-dependent dehydrogenase activities in neutrophilic granulocytes by the bioluminescent method (2015), Bull. Exp. Biol. Med., 159, 692-695.
[Jiang 2013] Jiang, P.; Du, W.; Yang, X. A critical role of glucose-6-phosphate dehydrogenase in TAp73-mediated cell proliferation (2013), Cell Cycle, 12, 3720-3726.
[Budak 2014] Budak, H.; Ceylan, H.; Kocpinar, E.F.; Gonul, N.; Erdogan, O. Expression of glucose-6-phosphate dehydrogenase and 6-phosphogluconate dehydrogenase in oxidative stress induced by long-term iron toxicity in rat liver (2014), J. Biochem. Mol. Toxicol., 28, 217-223.
[Lin 2013] Lin, H.R.; Wu, C.C.; Wu, Y.H.; Hsu, C.W.; Cheng, M.L.; Chiu, D.T. Proteome-wide dysregulation by glucose-6-phosphate dehydrogenase (G6PD) reveals a novel protective role for G6PD in aflatoxin B1-mediated cytotoxicity (2013), J. Proteome Res., 12, 3434-3448.
[Boonyuen 2016] Boonyuen, U.; Chamchoy, K.; Swangsri, T.; Saralamba, N.; Day, N.P.; Imwong, M. Detailed functional analysis of two clinical glucose-6-phosphate dehydrogenase (G6PD) variants, G6PDViangchan and G6PDViangchan+Mahidol: Decreased stability and catalytic efficiency contribute to the clinical phenotype (2016), Mol. Genet. Metab., 118, 84-91.
[Peters 2016] Peters, A.L.; van Bruggen, R.; de Korte, D.; Van Noorden, C.J.; Vlaar, A.P. Glucose-6-phosphate dehydrogenase activity decreases during storage of leukoreduced red blood cells (2016), Transfusion, 56, 427-432.
[Wu 2015] Wu, Y.H.; Chiu, D.T.; Lin, H.R.; Tang, H.Y.; Cheng, M.L.; Ho, H.Y. Glucose-6-phosphate dehydrogenase enhances antiviral response through downregulation of NADPH sensor HSCARG and upregulation of NF-kappaB signaling (2015), Viruses, 7, 6689-6706.
[Caliskan 2022] Caliskan, B.; Oeztuerk Kesebir, A.; Demir, Y.; Akyol Salman, I. The effect of brimonidine and proparacaine on metabolic enzymes Glucose-6-phosphate dehydrogenase, 6-phosphogluconate dehydrogenase, and glutathione reductase (2022), Biotechnol. Appl. Biochem., 69, 281-288.
[Gonul Baltaci 2018] Gonul Baltaci, N.; Guler, C.; Ceylan, H.; Kalin, S.N.; Adem, S.; Kocpinar, E.F.; Erdogan, O.; Budak, H. In vitro and in vivo effects of iron on the expression and activity of glucose 6-phosphate dehydrogenase, 6-phosphogluconate dehydrogenase, and glutathione reductase in rat spleen (2018), J. Biochem. Mol. Toxicol., 2018, e22229 .
[Bayindir 2018] Bayindir, S.; Temel, Y.; Ayna, A.; Ciftci, M. The synthesis of N-benzoylindoles as inhibitors of rat erythrocyte glucose-6-phosphate dehydrogenase and 6-phosphogluconate dehydrogenase (2018), J. Biochem. Mol. Toxicol., 32, e22193 .